ybfA to ybfB operon
Bacillus subtilis 168, SubtiWiki

Genes in order:
1. ybfA (BSU_02160): unknown
2. ybfB (BSU_02170): unknown
